MNXR115847: diphthine--ammonia ligase

Reaction: diphosphate + 2 H(+) + AMP + diphthamide residue = ATP + diphthine residue + NH4(+)
Mass and charge balanced.
Compounds:
- diphosphate (MNXM11; chebi:33019), HO7P2, charge -3, SMILES [H]OP(=O)([O-])OP(=O)([O-])[O-]
- H(+) (MNXM1; mnx:PROTON), H, charge 1, SMILES [H+]
- AMP (MNXM728294; chebi:456215), C10H12N5O7P, charge -2, SMILES NC1=NC=NC2=C1N=CN2[C@@H]1O[C@H](COP(=O)([O-])[O-])[C@@H](O)[C@H]1O
- diphthamide residue (MNXM736858; chebi:16692), C13H22N5O2*2, charge 1, SMILES [*]N[C@@H](CC1=CNC(CC[C@@H](C(N)=O)[N+](C)(C)C)=N1)C([*])=O
- ATP (MNXM3; chebi:30616), C10H12N5O13P3, charge -4, SMILES NC1=NC=NC2=C1N=CN2[C@@H]1O[C@H](COP(=O)([O-])OP(=O)([O-])OP(=O)([O-])[O-])[C@@H](O)[C@H]1O
- diphthine residue (MNXM726848; chebi:48230), C13H21N4O3*2, charge 1, SMILES [*]N[C@@H](CC1=CNC(CC[C@@H](C(=O)O)[N+](C)(C)C)=N1)C([*])=O
- NH4(+) (MNXM729302; chebi:28938), H4N, charge 1, SMILES [H][N+]([H])([H])[H]
EC numbers: 6.3.1.14 (diphthine--ammonia ligase)

The same reaction in each source database:
- MetaCyc DIPHTINE--AMMONIA-LIGASE-RXN: a diphthine-[translation elongation factor 2] + ammonium + ATP => H+ + a diphthamide-[translation elongation factor 2] + AMP + diphosphate
